# Hspd1
Organism: Mus musculus
Protein name: 60 kDa heat shock protein, mitochondrial

Ligands in cell-cell communication lists:
1. Tlr2 (Toll-like receptor 2): listed by Ding 2016
2. Tlr4 (Toll-like receptor 4): listed by Ding 2016